Tautomycin
KEGG compound C05372

Properties:
* Formula: C41H66O13
* Exact mass: 766.4503
* Mol weight: 766.95

Cross-references:
* CAS: 109946-35-2
* PubChem: 7746
* ChEBI: 9414
* KNApSAcK: C00017872
* NIKKAJI: J712.489I
